Curated chemical-gene interactions, Comparative Toxicogenomics Database
Organism: Cyprinus carpio

The compound affects the expression of mRNA:
- BECN1, MAP1LC3B (PMID 33515409)

The compound results in decreased expression of mRNA:
- BCL2B (PMID 33515409)

The compound results in decreased expression of protein:
- SOD3B (PMID 33515409)

Interactions in context:
- the compound results in increased expression of and results in increased lipidation of MAP1LC3B protein (PMID 33515409)

Effects on cell and tissue processes:
- the compound results in decreased glutamate biosynthetic process, in Gills (PMID 33515409)
- the compound results in increased negative regulation of lipid catabolic process, in Gills (PMID 33515409)

Compound: fipronil (MeSH C082360)
